EC 2.5.1, Transferring alkyl or aryl groups, other than methyl groups (SABIO-RK enzyme)
Class: Transferases > Transferring alkyl or aryl groups, other than methyl groups > Transferring alkyl or aryl groups, other than methyl groups

Reactions measured:
- Isopentenyl diphosphate + trans,trans-Farnesyl diphosphate <-> Diphosphate + trans,trans,cis-Geranylgeranyl diphosphate
- Isopentenyl diphosphate + trans,trans,cis-Geranylgeranyl diphosphate <-> Diphosphate + Dehydrodolichol diphosphate
- 4-Hydroxybenzoate + all-trans-Octaprenyl diphosphate <-> Diphosphate + 3-Octaprenyl-4-hydroxybenzoate
- 4-Hydroxybenzoate + all-trans-Hexaprenyl diphosphate <-> Diphosphate + 3-Hexaprenyl-4-hydroxybenzoate
- 1,4-Dihydroxy-2-naphthoate + all-trans-Octaprenyl diphosphate <-> CO2 + Diphosphate + 2-Demethylmenaquinone
- Phytyl diphosphate + 1,4-Dihydroxy-2-naphthoate <-> CO2 + Diphosphate + 2-Phytyl-1,4-naphthoquinone
- S-Adenosyl-L-methionine + Butyryl-[acp] <-> 5'-Deoxy-5'-(methylthio)adenosine + Holo-[acyl-carrier protein] + N-Butyryl-L-homoserine lactone
- S-Adenosyl-L-methionine + Butanoyl-CoA <-> Coenzyme A + 5'-Deoxy-5'-(methylthio)adenosine + N-Butyryl-L-homoserine lactone
- H+ + NADPH + Reduced glutathione + Cyanocob(III)alamin <-> NADP+ + Cyanide + Glutathionylcobalamin
- 2 Dimethylallyl diphosphate <-> Chrysanthemyl diphosphate + Lavandulyl diphosphate
- 2 Dimethylallyl diphosphate + Isopentenyl diphosphate <-> Geranyl diphosphate + Chrysanthemyl diphosphate + Lavandulyl diphosphate